Category: Kartagener syndrome
Organism: Homo sapiens
Source: UniProt keyword, keyword

Members (31):
- CCDC39, CCDC40, CCDC65, CFAP298, CFAP300, CLXN, DNAAF1, DNAAF11, DNAAF19, DNAAF2, DNAAF3, DNAAF4, DNAAF5, DNAAF6, DNAH1, DNAH11, DNAH5, DNAH9, DNAI1, DNAI2, DNAL1, HYDIN, LRRC56, ODAD1, ODAD2, ODAD3, ODAD4, RSPH4A, RSPH9, SPAG1, ZMYND10